Iron-sulfur cluster biosynthesis in Pasteurella multocida (strain Pm70)

Class: Cofactor biosynthesis

Member: Cysteine desulfurase IscS, gene iscS (PM0318), UniProt P57803, EC 2.8.1.7
  (sulfur carrier)-H + L-cysteine = (sulfur carrier)-SH + L-alanine [RHEA:43892]
  Cofactors: pyridoxal 5'-phosphate
  Location: Cytoplasm
  Evidence for the pathway: by sequence model
